FGA (fibrinogen alpha chain)
Signalling relations curated in SPIKE. Organism: Homo sapiens.

- Member of: Fibrinogen (complex)
- Interacts with: FGG (Y2H) [PMID 17145710]; FGB (Y2H) [PMID 17145710]; PRRC2A (IP) [PMID 14667819, 16713569]